Osteoblast signaling
Pan troglodytes pathway, WikiPathways WP956
This pathway was inferred from Homo sapiens pathway WP322(r21357)] with a 82% conversion rate.
Classified as: signaling pathway; signaling pathway pertinent to development; osteoblast

Osteoblasts are specialized, terminally differentiated cell of mesenchymal origin. They create dense, crosslinked collagen and also specialized proteins, including osteocalcin and osteopontin. This pathway illustrates various signaling pathways in osteoblasts relevant to collagen and protein production.

Interactions:
- Vitamin D -> TNFSF11
- Vitamin D -> TNFRSF11B
- TNFSF11 -> TNFSF11
- TNFRSF11B -> TNFRSF11B
- PDGFB -> (PDGFRB, PDGFRA)
- PTH -> PTH1R
- PTH1R -> TNFSF11
- PDGFRB -> TNFRSF11B
- PDGFRB -| Osteocalcin
- Vitmain D -> Osteocalcin
- Vitmain D -| IBSP
- Vitmain D -> FGF23
- IBSP -> IBSP
- FGF23 -> FGF23
- Phosphate -| COL1A1 (COL1A2)
- Sodium -> Sodium
- PTH1R -| COL1A1 (COL1A2)
- PDGF-BB -> PDGF Ra/b
- PDGF Ra/b -| COL1A1 (COL1A2)

Also drawn, without a connecting line: (ITGAV, ITGB3); SLC34A1 (SLC17A2)

Genes and proteins (13): PTH, TNFRSF11B, TNFSF11, PDGFB, IBSP, PDGFRB, ITGAV, PTH1R, FGF23, COL1A2, ITGB3, PDGFRA, SLC17A2

Metabolites: Vitmain D, Sodium, Phosphate, Vitamin D

Diagram labels: PDGF-BB complex; Osteoblast; PDGF_Ra/b complex; Nucleus; avb3 integrin complex